Organism: Homo sapiens
Category: Metabolite Pathway / Metabolic

Description
Phosphatidylcholines (PC) are a class of phospholipids that incorporate a phosphocholine headgroup into a diacylglycerol backbone. They are the most abundant phospholipid in eukaryotic cell membranes and has both structural and signalling roles. In eukaryotes, there exist two phosphatidylcholine biosynthesis pathways: the Kennedy pathway and the methylation pathway. The Kennedy pathway begins with the direct phosphorylation of free choline into phosphocholine followed by conversion into CDP-choline and subsequently phosphatidylcholine. It is the major synthesis route in animals. The methylation pathway involves the 3 successive methylations of phosphatidylethanolamine to form phosphatidylcholine. The first reaction of the Kennedy pathway involves the cytosol-localized enzyme choline/ethanolamine kinase catalyzing the conversion of choline into phosphocholine. Second, choline-phosphate cytidylyltransferase, localized to the endoplasmic reticulum membrane, catalyzes the conversion of phosphocholine to CDP-choline. Last, choline/ethanolaminephosphotransferase catalyzes phosphatidylcholine biosynthesis from CDP-choline. It requires either magnesium or manganese ions as cofactors. A parallel Kennedy pathway forms phosphatidylethanolamine from ethanolamine - the only difference being a different enzyme, ethanolamine-phosphate cytidylyltransferase, catalyzing the second step. Phosphatidylethanolamine is also synthesized from phosphatidylserine in the mitochondrial membrane by phosphatidylserine decarboxylase. Phosphatidylethanolamine funnels into the methylation pathway in which phosphatidylethanolamine N-methyltransferase (PEMT) then catalyzes three sequential N-methylation steps to convert phosphatidylethanolamine to phosphatidylcholine. PEMT uses S-adenosyl-L-methionine as a methyl donor.

Steps
1. PS(9D3/11D5) => Carbon dioxide + PE(9D3/11D5); catalysed by Phosphatidylserine decarboxylase proenzyme (PISD)
2. PE(9D3/11D5) + S-Adenosylmethionine => S-Adenosylhomocysteine + PE-NMe(9D3/11D5); catalysed by Phosphatidylethanolamine N-methyltransferase (PEMT)
3. PE-NMe(9D3/11D5) + S-Adenosylmethionine => S-Adenosylhomocysteine + PE-NMe2(9D3/11D5); catalysed by Phosphatidylethanolamine N-methyltransferase (PEMT); EC 2.1.1.71
4. S-Adenosylmethionine + PE-NMe2(9D3/11D5) => S-Adenosylhomocysteine + PC(9D3/11D5); catalysed by Phosphatidylethanolamine N-methyltransferase (PEMT); EC 2.1.1.71
5. Ethanolamine + Adenosine triphosphate => Adenosine diphosphate + Hydrogen Ion + O-Phosphoethanolamine; catalysed by Choline kinase alpha (CHKA); EC 2.7.1.82
6. Cytidine triphosphate + O-Phosphoethanolamine => CDP-Ethanolamine + Pyrophosphate; catalysed by Ethanolamine-phosphate cytidylyltransferase (PCYT2); EC 2.7.7.14
7. CDP-Ethanolamine + DG(9D3/11D5/0:0) => Cytidine monophosphate + PE(9D3/11D5); catalysed by Choline/ethanolaminephosphotransferase 1 (CEPT1)
8. Choline + Adenosine triphosphate => Adenosine diphosphate + Phosphorylcholine; catalysed by Choline kinase alpha (CHKA)
9. Cytidine triphosphate + Phosphorylcholine => CDP-Choline + Pyrophosphate; catalysed by Choline-phosphate cytidylyltransferase A (PCYT1A); EC 2.7.7.15
10. DG(9D3/11D5/0:0) + CDP-Choline => Cytidine monophosphate + PC(9D3/11D5) + Hydrogen Ion; catalysed by Choline/ethanolaminephosphotransferase 1 (CEPT1)

Proteins
Phosphatidylethanolamine N-methyltransferase (PEMT, Q9UBM1); Phosphatidylserine decarboxylase proenzyme (PISD, Q9UG56); Ethanolamine-phosphate cytidylyltransferase (PCYT2, Q99447); Choline/ethanolaminephosphotransferase 1 (CEPT1, Q9Y6K0); Choline kinase alpha (CHKA, P35790); Choline-phosphate cytidylyltransferase A (PCYT1A, P49585)

Metabolites
Adenosine diphosphate; Adenosine triphosphate; CDP-Choline; CDP-Ethanolamine; Carbon dioxide; Choline; Cytidine monophosphate; Cytidine triphosphate; DG(9D3/11D5/0:0); Ethanolamine; Hydrogen Ion; O-Phosphoethanolamine; PC(9D3/11D5); PE(9D3/11D5); PE-NMe(9D3/11D5); PE-NMe2(9D3/11D5); PS(9D3/11D5); Phosphorylcholine; Pyrophosphate; S-Adenosylhomocysteine; S-Adenosylmethionine

References
PMID 19915674, PMID 22791820, PMID 10893425, PMID 24387990, PMID 24387991, PMID 7918629, PMID 9083101, PMID 14702039

Pathway: Phosphatidylcholine Biosynthesis PC(9D3/11D5) (SMP0030269, PW031151)